Caption: Glycerol-3-phosphate pathway for de novo synthesis of glycerolipids (GLs) and glycerophospholipids (GPLs). GPAT, glycerol-3-phosphate acyltransferase; AGPAT, 1-acylglycerol-3-phosphate acyltransferase; LPA, lysophosphatidic acid; PA, phosphatidic acid; DG, diacylglycerol; DGAT, diacylglycerol acyltransferase; PAP, phosphatidate phosphatase; TG, triacylglycerol
Paper: Lipidome signatures of metastasis in a transgenic mouse model of sonic hedgehog medulloblastoma. Danning Huang, et al. Anal Bioanal Chem. ;412(25):7017-7027. PMC7982123, F3
Pathway figure: Lipidome signatures of metastasis in a transgenic mouse model of sonic hedgehog medulloblastoma
